Signalling family: Signaling by Progesterone
Organism: Homo sapiens
Source: CellPhoneDB v5

Ligand -> receptor pairs (+ joins subunits):
- Progesterone (made or released through HSD3B1) -> CATSPER1+CATSPERB (ligand-receptor)
- Progesterone (made or released through HSD3B1) -> CATSPER1+CATSPERD (ligand-receptor)
- Progesterone (made or released through HSD3B1) -> CATSPER2+CATSPERB (ligand-receptor)
- Progesterone (made or released through HSD3B1) -> CATSPER2+CATSPERD (ligand-receptor)
- Progesterone (made or released through HSD3B1) -> CATSPER3+CATSPERB (ligand-receptor)
- Progesterone (made or released through HSD3B1) -> CATSPER3+CATSPERD (ligand-receptor)
- Progesterone (made or released through HSD3B1) -> CATSPER4+CATSPERB (ligand-receptor)
- Progesterone (made or released through HSD3B1) -> CATSPER4+CATSPERD (ligand-receptor)
- Progesterone (made or released through HSD3B1) -> PGR (ligand-receptor)

Ligand-side genes: HSD3B1 (3 beta-hydroxysteroid dehydrogenase/Delta 5-->4-isomerase type 1)
Receptor genes: CATSPER1 (Cation channel sperm-associated protein 1); CATSPER2 (Cation channel sperm-associated protein 2); CATSPER3 (Cation channel sperm-associated protein 3); CATSPER4 (Cation channel sperm-associated protein 4); CATSPERB (Cation channel sperm-associated auxiliary subunit beta); CATSPERD (Cation channel sperm-associated auxiliary subunit delta); PGR (Progesterone receptor)